# Adenosine signalling
Organism: Homo sapiens
Source: CellChatDB v2

Ligand -> receptor pairs (+ joins subunits):
SLC29A1+NT5E -> ADORA1 (non-protein signaling; PMID 32514148)
SLC29A2+NT5E -> ADORA1 (non-protein signaling; PMID 32514148)
SLC29A3+NT5E -> ADORA1 (non-protein signaling; PMID 32514148)
SLC29A4+NT5E -> ADORA1 (non-protein signaling; PMID 32514148)
SLC29A1+NT5E -> ADORA2A (non-protein signaling; PMID 32514148)
SLC29A2+NT5E -> ADORA2A (non-protein signaling; PMID 32514148)
SLC29A3+NT5E -> ADORA2A (non-protein signaling; PMID 32514148)
SLC29A4+NT5E -> ADORA2A (non-protein signaling; PMID 32514148)
SLC29A1+NT5E -> ADORA2B (non-protein signaling; PMID 32514148)
SLC29A2+NT5E -> ADORA2B (non-protein signaling; PMID 32514148)
SLC29A3+NT5E -> ADORA2B (non-protein signaling; PMID 32514148)
SLC29A4+NT5E -> ADORA2B (non-protein signaling; PMID 32514148)
SLC29A1+NT5E -> ADORA3 (non-protein signaling; PMID 32514148)
SLC29A2+NT5E -> ADORA3 (non-protein signaling; PMID 32514148)
SLC29A3+NT5E -> ADORA3 (non-protein signaling; PMID 32514148)
SLC29A4+NT5E -> ADORA3 (non-protein signaling; PMID 32514148)

Ligand-side genes: NT5E (5'-nucleotidase); SLC29A1 (Equilibrative nucleoside transporter 1); SLC29A2 (Equilibrative nucleoside transporter 2); SLC29A3 (Equilibrative nucleoside transporter 3); SLC29A4 (Equilibrative nucleoside transporter 4)
Receptor genes: ADORA1 (Adenosine receptor A1); ADORA2A (Adenosine receptor A2a); ADORA2B (Adenosine receptor A2b); ADORA3 (Adenosine receptor A3)